Automatic matches of the figure's words to Homo sapiens gene names (unchecked): BFSP2, MT-CYB, TNFSF14, KRIT1, SLCO1A2, FES, SS18, PC, ARFGEF1

Caption: Effects of each silver treatment on differentially expressed genes associated with photosynthesis of Scenedesmus obliquus. Shades of red, light blue and white indicate up-regulation of target genes of controls, no differential expression of genes (Unigenes) and gene products not belong to the photosynthesis of Scenedesmus obliquus, respectively. (a) Effects of exposure to r-Ag NCs without L- cysteine for 96 h on the light reaction of photosynthesis of Scenedesmus obliquus. (b) Effects of exposure to r-Ag NCs without L- cysteine for 96 h on the photosynthetic carbon reduction cycle (Calvin cycle) of Scenedesmus obliquus (Adapted from the carbon fixation pathway map in the KEGG database). The number in the boxes represents the identifier of enzyme involved in the pathway according to the principles of classification of Enzyme Commission. Illustrations of the light reaction and photosynthetic carbon reduction cycle of Scenedesmus obliquus exposed to r-Ag NCs with L- cysteine and Ag+ treatments are available in Table . The differentially expressed genes in photosynthetic pathways (light reaction and Calvin cycle) were determined by using the Kyoto Encyclopedia of Genes and Genomes (KEGG) database.
Paper: Unraveling the molecular mechanism of photosynthetic toxicity of highly fluorescent silver nanoclusters to Scenedesmus obliquus. Li Zhang, et al. Sci Rep. 2017;7:16432. PMC5703894, Figure 5
Pathway figure: Effects of each silver treatment on differentially expressed genes associated with photosynthesis of Scenedesmus obliquus
